EC 1.14.14.18: heme oxygenase (biliverdin-producing) (BRENDA) (part 11 of 12)
Reaction: protoheme + 3 [reduced NADPH-hemoprotein reductase] + 3 O2 = Biliverdin + Fe2+ + CO + 3 [oxidized NADPH-hemoprotein reductase] + 3 H2O

Protein in Glycine max: studied in [Noriega 2004, Gohya 2006]; HO1 (Q94FX1) (fragment) [Yannarelli 2006]
Substrates and products in Glycine max: heme + electron donor + O2 -> biliverdin + Fe2+ + CO + oxidized eletron donor + H2O [Noriega 2004]; heme + NADPH + H+ + O2 -> biliverdin IXalpha + Fe2+ + CO + NADP+ + H2O [Gohya 2006]
Cofactors in Glycine max: heme [Gohya 2006]
Metals and ions in Glycine max: Cd2+ (0.2 mM, induction of enzyme and 4.5fold enhancement of activity, biliverdin partly prevents) [Noriega 2004]
Activators (+) in Glycine max: enzyme activity is increased by 7.5 and 15 kJ/squaremeter UV-B doses [Yannarelli 2006]
Inhibitors (-) in Glycine max: Zn protoporphyrin IX (pretreatment prior to administration of Cd2+, decrease of enzyme activity to half) [Noriega 2004]
Specific activity in Glycine max: 0.072 µmol/min/mg (37°C, presence of Zn protoporphyrin IX) [Noriega 2004]; 0.075 µmol/min/mg (37°C, presence of Zn protoporphyrin IX plus 0.2 mM Cd2+) [Noriega 2004]; 0.142 µmol/min/mg (37°C, control) [Noriega 2004]; 0.641 µmol/min/mg (37°C, presence of 0.2 mM Cd2+) [Noriega 2004]
Source tissue in Glycine max: leaf [Noriega 2004, Yannarelli 2006]
Molecular weight in Glycine max: 21600 Da (calculated from amino acid sequence) [Gohya 2006]; 26000 Da (SDS-PAGE) [Gohya 2006]
Cloning in Glycine max: expressed in Escherichia coli BL21 (DE3) cells [Gohya 2006]
Purification in Glycine max: Sephadex G-75 gel filtration and DE-52 gel filtration [Gohya 2006]
Names used in Glycine max: HO-1 [Gohya 2006, Yannarelli 2006]

Protein in Medicago sativa: HO1 (D9IWR7) [Fu 2011]
Substrates and products in Medicago sativa: heme + 3 AH2 + 3 O2 -> biliverdin + Fe2+ + CO + 3 A + 3 H2O [Fu 2011]
KM in Medicago sativa: 0.00236 mM for heme (pH 7.2, 37°C, recombinant enzyme) [Fu 2011]
Function in Medicago sativa: physiological function (MsHO1 may play an important role in oxidative responses) [Fu 2011]
Expression in Medicago sativa: up-regulated (MsHO1 gene expression and protein level are induced significantly by some pro-oxidant compounds, including hemin and nitric oxide donor sodium nitroprusside) [Fu 2011]
Localisation in Medicago sativa: chloroplast [Fu 2011]
Source tissue in Medicago sativa: leaf [Fu 2011]; expressions of MsHO1 are higher in alfalfa stems and leaves than those in germinating seeds and roots, expression patterns, overview [Fu 2011]; root [Fu 2011]; seed [Fu 2011]; stem [Fu 2011]
pH optimum in Medicago sativa: 7.2 [Fu 2011]
Temperature optimum in Medicago sativa: 37 °C [Fu 2011]
Cloning in Medicago sativa: DNA and amino acid sequence determination and analysis, phylogenetic analysis, expression of GFP-tagged HO1 targeted to chloroplasts. Expression of mature MsHO1 in Escherichia coli [Fu 2011]
Names used in Medicago sativa: heme oxygenase-1 [Fu 2011]; HO-1 [Fu 2011]; MsHO1 [Fu 2011]

Protein in Helicobacter pylori: studied in [Hu 2011]
Natural substrates and products in Helicobacter pylori: heme + 3 AH2 + 3 O2 -> biliverdin IXalpha + Fe2+ + CO + 3 A + 3 H2O [Hu 2011]
Cofactors in Helicobacter pylori: heme (the heme is located at the intermonomer interface and is bound by both monomers. The heme iron is coordinated by the side chain of His245 and an azide molecule when it is present in crystallization conditions) [Hu 2011]
Function in Helicobacter pylori: physiological function (HugZ is part of the iron acquisition mechanism of Helicobacter pylori, and is required for the adaptive colonization of the pathogen in human hosts. Arg166, which is involved in azide binding, is essential for HugZ enzymatic activity, whereas His245 is not, implying that HugZ has an enzymatic mechanism distinct from other heme oxygenases) [Hu 2011]
Variants in Helicobacter pylori: H245A (site-directed mutagenesis, the mutant shows reduced activity compared to the wild-type enzyme) [Hu 2011]; H245A/R166A (site-directed mutagenesis, inactive mutant) [Hu 2011]; H245N/R166A (site-directed mutagenesis, inactive mutant) [Hu 2011]; H245Q (site-directed mutagenesis, the mutant shows reduced activity compared to the wild-type enzyme) [Hu 2011]; R166A (site-directed mutagenesis, the mutation completely abolished the HO activity of HugZ) [Hu 2011]
Subunits in Helicobacter pylori: dimer (HugZ is a dimer in solution, that adopts a split-barrel fold. HugZ-hemin crystallizes as a trimer of dimers. Structure overview) [Hu 2011]
pH optimum in Helicobacter pylori: 7.6 (assay at) [Hu 2011]
Crystal structure in Helicobacter pylori: purified recombinant HugZ, hanging-drop vapour diffusion method, mixing of 0.001 ml of 25 mg/ml HugZ-hemin in 20 mM Tris, pH 8.0, 5 mM sodium azide, with 0.001 ml of reservoir solution consisting of 16% w/v PEG 3350, 3% Tacsimate, 0.1 M imidazole, pH 7.5, and 12% methanol, X-ray diffraction structure determination and analysis at 1.8-2.3 A resolution [Hu 2011]
Cloning in Helicobacter pylori: expression of His6-tagged HugZ in Escherichia coli strain BL21(DE3) [Hu 2011]
Purification in Helicobacter pylori: recombinant His6-tagged HugZ from Escherichia coli strain BL21(DE3) by nickel affinity chromatography and gel filtration [Hu 2011]
Names used in Helicobacter pylori: HugZ [Hu 2011]; HugZ belongs to a distinct heme-binding protein family with a split-barrel fold [Hu 2011]

Protein in Brassica rapa subsp. pekinensis: HO1 (H8XZ68) (two types of isoforms: an inducible heme oxygenase-1, HO1, and a constitutive heme oxygenase-2/3, HO2/3) [Jin 2012]
Natural substrates and products in Brassica rapa subsp. pekinensis: heme + 3 AH2 + 3 O2 -> biliverdin IXalpha + Fe2+ + CO + 3 A + 3 H2O [Jin 2012]
KM in Brassica rapa subsp. pekinensis: Michaelis-Menten kinetics, overview [Jin 2012]
Function in Brassica rapa subsp. pekinensis: physiological function (BrHO1 may play an important role in abiotic stress tolerance of Chinese cabbage. Heme oxygenase is a regulatory enzyme that cleaves heme to biliverdin IXalpha, with the concomitant release of carbon monoxide and the production of free Fe2+) [Jin 2012]
Expression in Brassica rapa subsp. pekinensis: up-regulated (HO1 is induced by several stress conditions, e.g. osmotic and salinity stresses, cadmium exposure, H2O2, and hemin treatments) [Jin 2012]
Localisation in Brassica rapa subsp. pekinensis: chloroplast [Jin 2012]
Source tissue in Brassica rapa subsp. pekinensis: leaf (young) [Jin 2012]; root [Jin 2012]; seed (germinating) [Jin 2012]; seedling [Jin 2012]; stem [Jin 2012]
Subunits in Brassica rapa subsp. pekinensis: three-dimensional structure of BrHO1, analysis and comparison, overview [Jin 2012]
Cloning in Brassica rapa subsp. pekinensis: DNA and amino acid sequence determination and analysis, genetic structure, phylogenetic analysis, functional expression of His-tagged HO1 in Escherichia coli [Jin 2012]
Purification in Brassica rapa subsp. pekinensis: recombinant His-tagged HO1 from Escherichia coli by nickel affinity chromatography [Jin 2012]
Names used in Brassica rapa subsp. pekinensis: heme oxygenase-1 [Jin 2012]; Ho1 [Jin 2012]

Protein in Synechocystis sp. PCC 6803: ho1 (P72849) [Sigala 2016]
Variants in Synechocystis sp. PCC 6803: H17A (mutant retains activity in live-cell assay) [Sigala 2016]; H17C (mutant retains activity in live-cell assay) [Sigala 2016]; H17E (very poor or no activity in live-cell assay) [Sigala 2016]; H17F (very poor or no activity in live-cell assay, presence of heme, no binding of biliverdin observed) [Sigala 2016]; H17K (mutant retains activity in live-cell assay, and binds biliverdin) [Sigala 2016]; H17M (mutant retains activity and binds biliverdin) [Sigala 2016]; H17Q (mutant retains activity in live-cell assay) [Sigala 2016]; H17R (mutant retains activity in live-cell assay, and binds biliverdin. No activity in vitro) [Sigala 2016]; H17Y (very poor or no activity in live-cell assay) [Sigala 2016]
Crystal structure in Synechocystis sp. PCC 6803: mutant H25R with bound heme, to 2.95 A resolution. Contrary to wild-type, the Arg25 side-chain in the H25R mutant is oriented away from the parent His25 position, accompanied by reorientation of the Glu29 side-chain [Sigala 2016]
Cloning in Synechocystis sp. PCC 6803: expression in Escherichia coli [Sigala 2016]
Application in Synechocystis sp. PCC 6803: analysis (live-cell activity assay based on heterologous coexpression in Escherichia coli of heme oxygenase and its mutants and a fluorescent biliverdin biosensor) [Sigala 2016]
Names used in Synechocystis sp. PCC 6803: heme oxygenase 1 [Sigala 2016]; pbsA1 [Sigala 2016]

Protein in Campylobacter jejuni: gene chuZ [Zhang 2011]
Natural substrates and products in Campylobacter jejuni: heme + 3 AH2 + 3 O2 -> biliverdin + Fe2+ + CO + 3 A + 3 H2O [Zhang 2011]
Substrates and products in Campylobacter jejuni: heme + 3 reduced ascorbate + 3 O2 -> biliverdin + Fe2+ + CO + 3 oxidized ascorbate + 3 H2O [Zhang 2011]
Cofactors in Campylobacter jejuni: ascorbate [Zhang 2011]
Function in Campylobacter jejuni: malfunction (mutation of ChuZ abolishes the ability of Campylobacter jejuni to use hemin or hemoglobin as sources of iron) [Zhang 2011]; heme is bound in its binding site on the dimer interface by four histidine side-chains through hydrophobic interactions, canonical heme-binding site structure, reaction mechanism and structure-function relationship, overview [Zhang 2011]; physiological function (the enzyme enables the organism to use heme as the sole iron source) [Zhang 2011]
Subunits in Campylobacter jejuni: homodimer (with a splitbarrel fold. One heme-binding site is at the dimer interface and another novel heme-binding site is found on the protein surface) [Zhang 2011]
pH optimum in Campylobacter jejuni: 7.6 (assay at) [Zhang 2011]
Temperature optimum in Campylobacter jejuni: 25 °C (assay at) [Zhang 2011]
Crystal structure in Campylobacter jejuni: purified recombinant His-tagged enzyme complexed with hemin, hemin:ChuZ ratio of 2:1, microbatch method, mixing of 0..001 ml of 170 mg/ml ChuZ-hemin in 20 mM Tris-HCl, pH 8.0, and 5 mM sodium azide with 0.001 ml of reservoir solution consisting of 0.1 M MES, pH 6.5, 24% PEG400 v/v, and 0.1 M imidazole, X-ray diffraction structure determination and analysis at 2.5 A resolution [Zhang 2011]
Cloning in Campylobacter jejuni: gene chuZ, ChuZ is highly conserved in 32 clinical isolates. Genotyping, recombinant expression in Escherichia coli strain BL21(DE3) [Zhang 2011]
Purification in Campylobacter jejuni: recombinant ChuZ from Escherichia coli strain BL21(DE3) by nickel affinity chromatography and gel filtration [Zhang 2011]
Names used in Campylobacter jejuni: ChuZ [Zhang 2011]

Protein in Synechocystis sp.: strain PCC 6803, isozyme Syn HO-2 [Sugishima 2005]; strain PCC 6803, isozyme Syn HO-1 [Sugishima 2004]; studied in [Gisk 2010b]
Reaction and mechanism in Synechocystis sp.: protoheme + 3 [reduced NADPH-hemoprotein reductase] + 3 O2 = biliverdin + Fe2+ + CO + 3 [oxidized NADPH-hemoprotein reductase] + 3 H2O (docking model of heme and ferredoxin, indirect electron transfer from an iron-sulfur cluster in ferredoxin to the heme iron) [Sugishima 2004]
Substrates and products in Synechocystis sp.: gamma-CH-Fe(cor) + 3 AH2 + 3 O2 -> ? (the regioisomeric iron corrole is an artificial, not-natural substrate, the enzymatic cleavage happens selectively at the unexpected bipyrrolic position and yields a biomimetic biliverdin-like product. The enzymatic corrole ring opening is selective for this corrole regioisomer and for plant-type heme oxygenase, mechanism, overview) [Gisk 2010b]
Cofactors in Synechocystis sp.: heme (heme iron is coordinated by a water molecule in ferric form) [Sugishima 2005]; heme [Sugishima 2004]
Metals and ions in Synechocystis sp.: Iron [Sugishima 2005, Sugishima 2004]
Function in Synechocystis sp.: physiological function (heme oxygenases are widely distributed enzymes involved in the oxidative cleavage of the heme macrocycle that yields the open-chain tetrapyrrole biliverdin IX, CO, and iron) [Gisk 2010b]
Subunits in Synechocystis sp.: dimer (crystallization data) [Sugishima 2005]
Crystal structure in Synechocystis sp.: in complex with heme [Sugishima 2005, Sugishima 2004]
Names used in Synechocystis sp.: Syn HO-2 [Sugishima 2005]; Syn HO-1 [Sugishima 2004]

Protein in Cricetulus griseus: studied in [Kang 2007]
Natural substrates and products in Cricetulus griseus: heme + AH2 + O2 -> biliverdin + Fe2+ + CO + A + H2O (induction of HO-1 via the ERK-Nrf2-ARE signaling pathway is involved in protecting cells from oxidative stress, overview) [Kang 2007]
Substrates and products in Cricetulus griseus: heme + AH2 + O2 -> biliverdin + Fe2+ + CO + A + H2O [Kang 2007]
Metals and ions in Cricetulus griseus: Mg2+ [Kang 2007]
Activators (+) in Cricetulus griseus: triphlorethol-A, i.e. 2-[2-(3,5-dihydroxyphenoxy)-3,5-dihydroxyphenoxy]benzene-1,3,5-triol, a phlorotannin isolated from Ecklonia cava, induces heme oxygenase-1 via activation of ERK and NF-E2 related factor 2 transcription factor, triphlorethol-A increases nuclear translocation, ARE, binding, and transcriptional activity of Nrf2, transcription factor Nrf2 regulates antioxidant response element, ARE, of phase 2 detoxifying and antioxidant enzymes, requirement for ERK activation in the induction of HO-1 expression by triphlorethol-A because an ERK inhibitor significantly reduces HO-1 protein expression in response to triphlorethol-A, overview [Kang 2007]
Inhibitors (-) in Cricetulus griseus: zinc protoporphyrin (ZnPP) [Kang 2007]
Source tissue in Cricetulus griseus: lung fibroblast [Kang 2007]; V-79-4 cell [Kang 2007]
pH optimum in Cricetulus griseus: 7.4 (assay at) [Kang 2007]
Temperature optimum in Cricetulus griseus: 37 °C (assay at) [Kang 2007]
Names used in Cricetulus griseus: heme oxygenase-1 [Kang 2007]; HO-1 [Kang 2007]

Protein in Candida albicans: studied in [Evans 2009]
Substrates and products in Candida albicans: heme + electron donor + O2 -> biliverdin + Fe2+ + CO + oxidized electron donor + H2O [Evans 2009]
Cofactors in Candida albicans: heme [Evans 2009]
Inhibitors (-) in Candida albicans: benzyl isocyanide most potent uncompetitive inhibitor with respect to heme, is the strongest ligand to ferrous heme [Evans 2009]; isopropyl isocyanide [Evans 2009]; whereas equilibrium binding of the isocyanides to ferric human heme oxygenases is rapid, binding to ferric Hmx1 is much slower [Evans 2009]; n-butyl isocyanide [Evans 2009]
Cloning in Candida albicans: expressed in Escherichia coli [Evans 2009]
Purification in Candida albicans: to apparent homogeneity [Evans 2009]
Names used in Candida albicans: heme oxygenase [Evans 2009]; Hmx1 [Evans 2009]

Protein in Pseudomonas aeruginosa: pigA (O69002) [Mourino 2016, Heinzl 2016]
Substrates and products in Pseudomonas aeruginosa: protoheme + [reduced NADPH-hemoprotein reductase] + O2 -> biliverdin IXbeta + biliverdin IXdelta + Fe2+ + CO + [oxidized NADPH-hemoprotein reductase] + H2O [Mourino 2016]
Cofactors in Pseudomonas aeruginosa: heme (sprectrum shows a Soret band at 407 nm) [Mourino 2016]
Inhibitors (-) in Pseudomonas aeruginosa: (E)-2-(4-isopropylbenzylidene)hydrazinecarboximidamide (compound shows a binding affinity of 5.7 microM and an MIC50 of 52.3 microg/ml against Pseudomonas aeruginosa PAO1 and increased activity against clinical isolates of Pseudomonas aeruginosa) [Heinzl 2016]
Function in Pseudomonas aeruginosa: physiological function (enzyme interacts and acquires heme from cytoplasmic heme transport protein holo-PhuS. In mutant strains, the absence of bilverdin IXbeta and bilverdinIXdelta leads to a decrease in extracellular levels of hemophore HasA) [Mourino 2016]
Variants in Pseudomonas aeruginosa: H26A/K34A/K132A (mutant does not interact with holo-PhuS and shows no enzymatic activity) [Mourino 2016]; N19K/K34A/F117Y/K132A (change in regioselectivity, product is biliverdin IXalpha) [Mourino 2016]
Thermal stability in Pseudomonas aeruginosa: 54-56 °C (melting temperature, wild-type and mutants H26A/K34A/K132A and N19K/K34A/F117Y/K132A) [Mourino 2016]
Crystal structure in Pseudomonas aeruginosa: molecular docking of inhibitor (E)-2-(4-isopropylbenzylidene)hydrazinecarboximidamide to HemO on the back site and the heme site [Heinzl 2016]
Names used in Pseudomonas aeruginosa: biliverdin-producing heme oxygenase [Mourino 2016]; PigA [Mourino 2016]

Protein in Cyanidium caldarium: studied in [Cornejo 1988, Rhie 1994]
Substrates and products in Cyanidium caldarium: heme + electron donor + O2 -> biliverdin + Fe2+ + CO + oxidized eletron donor + H2O (algal heme oxygenase requires a second reductant in addition to reduced pyridine nucleotide) [Cornejo 1988]
Metals and ions in Cyanidium caldarium: Iron (heme oxygenase consists of 3 required protein components: a ferredoxin-like Fe-S cluster protein that can be replaced by ferredoxin, a protein that is inactivated by diethyldicarbonate, inactivation is blocked by heme, a protein with ferredoxin-linked cytochrome c reductase activity) [Cornejo 1988]
Activators (+) in Cyanidium caldarium: Fe/S cluster (heme oxygenase consists of 3 required protein components: a ferredoxin-like Fe-S cluster protein that can be replaced by ferredoxin, a protein that is inactivated by diethyldicarbonate, inactivation is blocked by heme, a protein with ferredoxin-linked cytochrome c reductase activity) [Cornejo 1988]
Inhibitors (-) in Cyanidium caldarium: Sn-protoporphyrin (0.002 mM, 80% inhibition) [Cornejo 1988]
Localisation in Cyanidium caldarium: soluble [Cornejo 1988]
Molecular weight in Cyanidium caldarium: heme oxygenase consists of 3 components: a 22000 Da ferredoxin-like Fe/S cluster protein that can be replaced by ferredoxin, a 38000 Da protein that is inactivated by diethyldicarbonate, inactivation is blocked by heme, a 37000 Da protein with ferredoxin-linked cytochrome c reductase activity [Cornejo 1988]
Purification in Cyanidium caldarium: partial [Cornejo 1988]
Organism in Cyanidium caldarium: heme oxygenase is induced by light and delta-aminolevulinic acid, induction is inhibited by D-glucose [Rhie 1994]

Protein in Leptospira interrogans serovar Icterohaemorrhagiae: studied in [Soldano 2017]
Substrates and products in Leptospira interrogans serovar Icterohaemorrhagiae: heme + [reduced NADPH-hemoprotein reductase] + O2 -> biliverdin + Fe2+ + CO + [oxidized NADPH-hemoprotein reductase] + H2O [Soldano 2017]
KM in Leptospira interrogans serovar Icterohaemorrhagiae: 0.00177 mM for [reduced NADPH-hemoprotein reductase] (wild-type, pH 7.5, 25°C) [Soldano 2017]; 0.00271 mM for [reduced NADPH-hemoprotein reductase] (mutant F157I, pH 7.5, 25°C) [Soldano 2017]
Variants in Leptospira interrogans serovar Icterohaemorrhagiae: F157A (mutant is unable to carry out the complete degradation of heme to biliverdin, the reaction is arrested at the verdoheme stage. The protein displays bands at 357, 525 and 678 nm, reminiscent of the absorption spectrum reported for the HO-verdoheme complex. Overexpression of the HO F157 variants causes the Escherichia coli cells to turn dark green color) [Soldano 2017]; F157I (mutant is unable to carry out the complete degradation of heme to biliverdin, the reaction is arrested at the verdoheme stage. The protein displays bands at 357, 525 and 678 nm, reminiscent of the absorption spectrum reported for the HO-verdoheme complex. Overexpression of the HO F157 variants causes the Escherichia coli cells to turn dark green color) [Soldano 2017]; a C26S variant lacking the last 20 C-terminal residues incorporates the prosthetic group efficiently and is active [Soldano 2017]
Crystal structure in Leptospira interrogans serovar Icterohaemorrhagiae: heme oxygenase-heme complex at 1.73 A resolution. A hydrogen-bonded network of structural water molecules that extends from the catalytic site to the protein surface is observed. A long-range communication exists between the outer fringes of the hydrogen-bonded network of structural waters and the heme active site during catalysis. Model for the productive association of ferredoxin-NADP+ reductase and heme oxygenase [Soldano 2017]
Cloning in Leptospira interrogans serovar Icterohaemorrhagiae: expression in Escherichia coli [Soldano 2017]

Protein in Danio rerio: A0A1D8GR35, hmox2a (A7MD59), hmox1a (B0UXS0), hmox2b (E7F079) (A0A1D8GR35: isoform Hmox1b; hmox2a (A7MD59): isoform Hmox2a; hmox1a (B0UXS0): isoform Hmox1a; hmox2b (E7F079): isoform Hmox2b) [Holowiecki 2016]
Expression in Danio rerio: down-regulated (expression of isoform Hmox2a is significantly reduced in male gill samples in response to the 96 hour cadmium exposure) [Holowiecki 2016]; up-regulated (expression of Hmox1a, Hmox1b and biliverdin reductase b is significantly induced in zebrafish eleutheroembryos in response to pro-oxidants cadmium, hemin and tert-butylhydroquinone) [Holowiecki 2016]; up-regulated (expression of isoforms Hmox1a, Hmox2a and Hmox2b is significantly induced in male liver tissues in response to 96 hour cadmium exposure (20 microM). Hmox2a and Hmox2b are significantly induced in male brain samples) [Holowiecki 2016]
Source tissue in Danio rerio: liver [Holowiecki 2016]
Names used in Danio rerio: Hmox1a [Holowiecki 2016]; Hmox1b [Holowiecki 2016]; Hmox2a [Holowiecki 2016]; Hmox2b [Holowiecki 2016]

Protein in Escherichia coli: studied in [Suits 2006]
Substrates and products in Escherichia coli: heme + NADH + O2 -> biliverdin + Fe2+ + CO + NAD+ + H2O [Suits 2006]
Variants in Escherichia coli: H193N (inactive enzyme) [Suits 2006]; H73A (no spectrum compared with native ChuS) [Suits 2006]
Crystal structure in Escherichia coli: sitting drop vapour diffusion method using 12-15% (w/v) polyethylene glycol 3350, 0.15-0.20 M magnesium formate, and 10-20 mM NAD [Suits 2006]
Cloning in Escherichia coli: expressed in Escherichia coli BL21(DE3) cells [Suits 2006]
Purification in Escherichia coli: Ni-NTA column chromatography and Resource Q column chromatography [Suits 2006]
Names used in Escherichia coli: ChuS [Suits 2006]

Protein in Oryza sativa: HO2 (U3PTC5) [Wang 2014b]
Expression in Oryza sativa: up-regulated (transcripts can be differentially induced by hemin, paraquat, and NaCl treatments) [Wang 2014b]
Localisation in Oryza sativa: chloroplast [Wang 2014b]
Source tissue in Oryza sativa: expression in all tissues tested [Wang 2014b]
Subunits in Oryza sativa: x * x* 36500, precursor protein including N-terminal transit leader peptide, calculated, x * 35000, SDS-PAGE of mature recombinant protein including His-tag [Wang 2014b]
Cloning in Oryza sativa: expression in Escherichia coli, recombinant protein is inactive [Wang 2014b]
Names used in Oryza sativa: heme oxygenase-2 [Wang 2014b]; HO-2 [Wang 2014b]

Protein in Clostridium tetani: studied in [Bruggemann 2004]
Substrates and products in Clostridium tetani: heme + electron donor + O2 -> biliverdin + Fe2+ + CO + oxidized eletron donor + H2O [Bruggemann 2004]
Cofactors in Clostridium tetani: heme (1:1 complex with enzyme) [Bruggemann 2004]
Localisation in Clostridium tetani: cytoplasm [Bruggemann 2004]
Subunits in Clostridium tetani: x * 25000, SDS-PAGE, recombinant enzyme [Bruggemann 2004]
Molecular weight in Clostridium tetani: 25000 Da (x * 25000, SDS-PAGE, recombinant enzyme) [Bruggemann 2004]

Protein in Mus musculus C57BL/6: Hmox1 (P14901) (C57BL/6 mice) [Mashreghi 2008, Park 2008]
Natural substrates and products in Mus musculus C57BL/6: heme + AH2 + O2 -> biliverdin + Fe2+ + CO + A + H2O (HO-1 shows anti-inflammatory properties) [Mashreghi 2008]; LPS-induced maturation of dendritic cells is dependent on STAT3 phosphorylation and independent of HO-1 activity, overview [Mashreghi 2008]; heme + AH2 + O2 -> biliverdin + Fe2+ + CO + A + H2O (HO-1 gene is a glia-expressing wound-responsive gene, HO-1 gene expression associated with traumatic brain injury involving the toll-like receptor 2, overview) [Park 2008]
Substrates and products in Mus musculus C57BL/6: heme + AH2 + O2 -> biliverdin + Fe2+ + CO + A + H2O [Mashreghi 2008, Park 2008]

Protein in Mus musculus C3H/HEN: Hmox1 (P14901) (C3H/HeN mice) [Sass 2008]
Natural substrates and products in Mus musculus C3H/HEN: heme + AH2 + O2 -> biliverdin + Fe2+ + CO + A + H2O (endogenous HO-1 shows anti-apoptotic activity, and is overexpressed in various cancer diseases and might contribute to cancer progression) [Sass 2008]; inhibition of heme oxygenase 1 expression by small interfering RNA decreases orthotopic tumor growth in livers of mice. Downmodulation of HO-1 by siRNA resulted in increased cellular damage and apoptosis, reduced proliferation, reduced growth of orthotopic hepatocellular carcinoma and reduced angiogenesis, mechanism, overview [Sass 2008]
Substrates and products in Mus musculus C3H/HEN: heme + AH2 + O2 -> biliverdin + Fe2+ + CO + A + H2O [Sass 2008]

Protein in Rattus norvegicus Sprague-Dawley: studied in [Nath 2010, Roman 2010]; Hmox2 (P23711) (inducible isozyme HO-1, constitutive isozyme HO-2) [Vlahakis 2013]
Natural substrates and products in Rattus norvegicus Sprague-Dawley: heme + 3 AH2 + 3 O2 -> biliverdin + Fe2+ + CO + 3 A + 3 H2O [Vlahakis 2013]
Substrates and products in Rattus norvegicus Sprague-Dawley: heme oxygenase activity in rat spleen and brain microsomal fractions is determined by the quantitation of CO formed from the degradation of methemalbumin, i.e. heme complexed with albumin; products: (not stated) [Roman 2010]

References:
[Cornejo 1988] Cornejo, J.; Beale, S.I. Algal heme oxygenase from Cyanidium caldarium. Partial purification and fractionation into three required protein components (1988), J. Biol. Chem., 263, 11915-11921.
[Rhie 1994] Rhie, G.E.; Beale, S.I. Regulation of heme oxygenase activity in Cyanidium caldarium by light, glucose, and phycobilin precursors (1994), J. Biol. Chem., 269, 9620-9626.
[Bruggemann 2004] Bruggemann, H.; Bauer, R.; Raffestin, S.; Gottschalk, G. Characterization of a heme oxygenase of Clostridium tetani and its possible role in oxygen tolerance (2004), Arch. Microbiol., 182, 259-263.
[Noriega 2004] Noriega, G.O.; Balestrasse, K.B.; Batlle, A.; Tomaro, M.L. Heme oxygenase exerts a protective role against oxidative stress in soybean leaves (2004), Biochem. Biophys. Res. Commun., 323, 1003-1008.
[Sugishima 2005] Sugishima, M.; Hagiwara, Y.; Zhang, X.; Yoshida, T.; Migita, C.T.; Fukuyama, K. Crystal structure of dimeric heme oxygenase-2 from Synechocystis sp. PCC 6803 in complex with heme (2005), Biochemistry, 44, 4257-4266.
[Sugishima 2004] Sugishima, M.; Migita, C.T.; Zhang, X.; Yoshida, T.; Fukuyama, K. Crystal structure of heme oxygenase-1 from cyanobacterium Synechocystis sp. PCC 6803 in complex with heme (2004), Eur. J. Biochem., 271, 4517-4525.
[Gohya 2006] Gohya, T.; Zhang, X.; Yoshida, T.; Migita, C.T. Spectroscopic characterization of a higher plant heme oxygenase isoform-1 from Glycine max (soybean)--coordination structure of the heme complex and catabolism of heme (2006), FEBS J., 273, 5384-5399.
[Suits 2006] Suits, M.D.; Jaffer, N.; Jia, Z. Structure of the Escherichia coli O157:H7 heme oxygenase ChuS in complex with heme and enzymatic inactivation by mutation of the heme coordinating residue His-193 (2006), J. Biol. Chem., 281, 36776-36782.
[Yannarelli 2006] Yannarelli, G.G.; Noriega, G.O.; Batlle, A.; Tomaro, M.L. Heme oxygenase up-regulation in ultraviolet-B irradiated soybean plants involves reactive oxygen species (2006), Planta, 224, 1154-1162.
[Kang 2007] Kang, K.A.; Lee, K.H.; Park, J.W.; Lee, N.H.; Na, H.K.; Surh, Y.J.; You, H.J.; Chung, M.H.; Hyun, J.W. Triphlorethol-A induces heme oxygenase-1 via activation of ERK and NF-E2 related factor 2 transcription factor (2007), FEBS Lett., 581, 2000-2008.
[Sass 2008] Sass, G.; Leukel, P.; Schmitz, V.; Raskopf, E.; Ocker, M.; Neureiter, D.; Meissnitzer, M.; Tasika, E.; Tannapfel, A.; Tiegs, G. Inhibition of heme oxygenase 1 expression by small interfering RNA decreases orthotopic tumor growth in livers of mice (2008), Int. J. Cancer, 123, 1269-1277.
[Mashreghi 2008] Mashreghi, M.F.; Klemz, R.; Knosalla, I.S.; Gerstmayer, B.; Janssen, U.; Buelow, R.; Jozkowicz, A.; Dulak, J.; Volk, H.D.; Kotsch, K. Inhibition of dendritic cell maturation and function is independent of heme oxygenase 1 but requires the activation of STAT3 (2008), J. Immunol., 180, 7919-7930.
[Park 2008] Park, C.; Cho, I.H.; Kim, D.; Jo, E.K.; Choi, S.Y.; Oh, S.B.; Park, K.; Kim, J.S.; Lee, S.J. Toll-like receptor 2 contributes to glial cell activation and heme oxygenase-1 expression in traumatic brain injury (2008), Neurosci. Lett., 431, 123-128.
[Evans 2009] Evans, J.P.; Kandel, S.; Ortiz de Montellano, P.R. Isocyanides inhibit human heme oxygenases at the verdoheme stage (2009), Biochemistry, 48, 8920-8928.
[Nath 2010] Nath, K.A.; Hernandez, M.C.; Croatt, A.J.; Katusic, Z.S.; Juncos, L.A. Heme oxygenase activity as a determinant of the renal hemodynamic response to low-dose ANG II (2010), Am. J. Physiol. Regul. Integr. Comp. Physiol., 299, R1183-R1191.
[Gisk 2010b] Gisk, B.; Bregier, F.; Krueger, R.A.; Broering, M.; Frankenberg-Dinkel, N. Enzymatic ring opening of an iron corrole by plant-type heme oxygenases: unexpected substrate and protein selectivities (2010), Biochemistry, 49, 10042-10044.
[Roman 2010] Roman, G.; Rahman, M.; Vukomanovic, D.; Jia, Z.; Nakatsu, K.; Szarek, W. Heme oxygenase inhibition by 2-oxy-substituted 1-azolyl-4-phenylbutanes: effect of variation of the azole moiety. X-ray crystal structure of human heme oxygenase-1 in complex with 4-phenyl-1-(1H-1,2,4-triazol-1-yl)-2-butanone (2010), Chem. Biol. Drug Des., 75, 68-90.
[Hu 2011] Hu, Y.; Jiang, F.; Guo, Y.; Shen, X.; Zhang, Y.; Zhang, R.; Guo, G.; Mao, X.; Zou, Q.; Wang, D.C. Crystal structure of HugZ, a novel heme oxygenase from Helicobacter pylori (2011), J. Biol. Chem., 286, 1537-1544.
[Jin 2012] Jin, Q.; Yuan, X.; Cui, W.; Han, B.; Feng, J.; Xu, S.; Shen, W. Isolation and characterization of a heme oxygenase-1 gene from Chinese cabbage (2012), Mol. Biotechnol., 50, 8-17.
[Fu 2011] Fu, G.Q.; Xu, S.; Xie, Y.J.; Han, B.; Nie, L.; Shen, W.B.; Wang, R. Molecular cloning, characterization, and expression of an alfalfa (Medicago sativa L.) heme oxygenase-1 gene, MsHO1, which is pro-oxidants-regulated (2011), Plant Physiol. Biochem., 49, 792-799.
[Zhang 2011] Zhang, R.; Zhang, J.; Guo, G.; Mao, X.; Tong, W.; Zhang, Y.; Wang, D.C.; Hu, Y.; Zou, Q. Crystal structure of Campylobacter jejuni ChuZ: a split-barrel family heme oxygenase with a novel heme-binding mode (2011), Biochem. Biophys. Res. Commun., 415, 82-87.
[Vlahakis 2013] Vlahakis, J.Z.; Vukomanovic, D.; Nakatsu, K.; Szarek, W.A. Selective inhibition of heme oxygenase-2 activity by analogs of 1-(4-chlorobenzyl)-2-(pyrrolidin-1-ylmethyl)-1H-benzimidazole (clemizole): exploration of the effects of substituents at the N-1 position (2013), Bioorg. Med. Chem., 21, 6788-6795.
[Mourino 2016] Mourino, S.; Giardina, B.; Reyes-Caballero, H.; Wilks, A. Metabolite-driven regulation of heme uptake by the biliverdin IXbeta/delta-selective heme oxygenase (HemO) of Pseudomonas aeruginosa (2016), J. Biol. Chem., 291, 20503-20515 .
[Wang 2014b] Wang, L.; Ma, F.; Xu, S.; Zheng, T.; Wang, R.; Chen, H.; Shen, W. Cloning and characterization of a heme oxygenase-2 gene from rice (Oryza sativa L.), and its expression analysis in response to some abiotic stresses (2014), Acta Physiol. Plant., 36, 893-902 .
[Sigala 2016] Sigala, P.A.; Morante, K.; Tsumoto, K.; Caaveiro, J.M.; Goldberg, D.E. In-cell enzymology to probe His-heme ligation in heme oxygenase catalysis (2016), Biochemistry, 55, 4836-4849 .
[Heinzl 2016] Heinzl, G.A.; Huang, W.; Yu, W.; Giardina, B.J.; Zhou, Y.; MacKerell, A.D.; Wilks, A.; Xue, F. Iminoguanidines as allosteric inhibitors of the iron-regulated heme oxygenase (HemO) of Pseudomonas aeruginosa (2016), J. Med. Chem., 59, 6929-6942 .
[Soldano 2017] Soldano, A.; Klinke, S.; Otero, L.H.; Rivera, M.; Catalano-Dupuy, D.L.; Ceccarelli, E.A. Structural and mutational analyses of the Leptospira interrogans virulence-related heme oxygenase provide insights into its catalytic mechanism (2017), PLoS ONE, 12, e0182535 .
[Holowiecki 2016] Holowiecki, A.; OShields, B.; Jenny, M.J. Characterization of heme oxygenase and biliverdin reductase gene expression in zebrafish (Danio rerio) Basal expression and response to pro-oxidant exposures (2016), Toxicol. Appl. Pharmacol., 311, 74-87 .